Organism: Mus musculus

Receptors in cell-cell communication lists:
- Tnfrsf17 (Tumor necrosis factor receptor superfamily member 17): listed by OmniPath ligrecextra; stimulation

Ligand: Anp32b
Protein name: Acidic leucine-rich nuclear phosphoprotein 32 family member B